Transport in Escherichia coli str. K-12 substr. W3110
Subsystem of iEC1372_W3110, a genome-scale metabolic model of Escherichia coli str. K-12 substr. W3110. It holds 22 reactions and 7 genes.
The model file names no subsystems; reactions are grouped by the subsystem or pathway that their identifiers have in BiGG, VMH, KEGG or MetaCyc, so a group may be only a fragment of its pathway.

1. DsbA protein reoxidation reaction (aerobic)
   Periplasmic protein disulfide isomerase I (reduced) [periplasm] + Ubiquinone-8 [cytosol] -> Periplasmic protein disulfide isomerase I (oxidized) [periplasm] + Ubiquinol-8 [cytosol]
   Genes: Y7U_RS17765 and Y7U_RS06180

2. DsbA protein reoxidation reaction (anaerobic)
   Periplasmic protein disulfide isomerase I (reduced) [periplasm] + Menaquinone 8 [cytosol] -> Periplasmic protein disulfide isomerase I (oxidized) [periplasm] + Menaquinol 8 [cytosol]
   Genes: Y7U_RS17765 and Y7U_RS06180

3. Phenylacetic acid transport
   Phenylacetic acid [periplasm] -> Phenylacetic acid [cytosol]

4. 3 Nitrotyramine transport via diffusion  extracellular to periplasm
   3 Nitrotyramine [extracellular space] <-> 3 Nitrotyramine [periplasm]

5. 4 hydroxy 3 nitrophenylacetaldehyde reversible transport via proton symport  periplasm
   4 Hydroxy 3 Nitro Phenylacetaldehyde [periplasm] -> 4 Hydroxy 3 Nitro Phenylacetaldehyde [cytosol]

6. 4 hydroxyphenylacetaldehyde transport
   4-Hydroxyphenylacetaldehyde [periplasm] -> 4-Hydroxyphenylacetaldehyde [cytosol]

7. 3 4 dihydroxyphenylacetaldehyde transport
   3,4-Dihydroxyphenylacetaldehyde [periplasm] -> 3,4-Dihydroxyphenylacetaldehyde [cytosol]

8. lipidA  A Structure  transport via ABC system  periplasm
   ATP [cytosol] + H2O [cytosol] + KDO 2 lipid A [cytosol] -> ADP [cytosol] + H+ [cytosol] + KDO 2 lipid A [periplasm] + Phosphate [cytosol]
   Genes: Y7U_RS04745

9. lipidA  B Structure  transport via ABC system  periplasm
   ATP [cytosol] + H2O [cytosol] + KDO 2 lipid A with laurate [cytosol] -> ADP [cytosol] + H+ [cytosol] + KDO 2 lipid A with laurate [periplasm] + Phosphate [cytosol]
   Genes: Y7U_RS04745

10. lipid IVa transport
   2,3,2'3'-Tetrakis(beta-hydroxymyristoyl)-D-glucosaminyl-1,6-beta-D-glucosamine 1,4'-bisphosphate [cytosol] -> 2,3,2'3'-Tetrakis(beta-hydroxymyristoyl)-D-glucosaminyl-1,6-beta-D-glucosamine 1,4'-bisphosphate [periplasm]
   Genes: Y7U_RS19560 or Y7U_RS04745

11. Lipid IVa transport via vector periplasm to extracellular
   2 3 2'3' Tetrakis beta hydroxymyristoyl D glucosaminyl 1 6 beta D glucosamine 1 4' bisphosphate [periplasm] -> Periplasmic lipid A binding protein [periplasm] + 2,3,2'3'-Tetrakis(beta-hydroxymyristoyl)-D-glucosaminyl-1,6-beta-D-glucosamine 1,4'-bisphosphate [extracellular space]
   Genes: Y7U_RS00280 and Y7U_RS03340

12. diphosphoethanolamine lipid IVa transport via vector periplasm to extracellular
   1' 4' bisphosphoethanolamin lipidIVa [periplasm] -> 1' 4' bisphosphoethanolamin lipidIVa [extracellular space] + Periplasmic lipid A binding protein [periplasm]
   Genes: Y7U_RS00280 and Y7U_RS03340

13. Lipid IVa core transport via vector periplasm to extracellular
   2 3 2'3' Tetrakis beta hydroxymyristoyl D glucosaminyl 1 6 beta D glucosamine 1 4' bisphosphate [periplasm] -> Periplasmic lipid A binding protein [periplasm] + 2 3 2'3' Tetrakis beta hydroxymyristoyl D glucosaminyl 1 6 beta D glucosamine 1 4' bisphosphate [extracellular space]
   Genes: Y7U_RS00280 and Y7U_RS03340

14. core oligosaccharide lipid A transport via ABC system periplasm
   ATP [cytosol] + Core oligosaccharide lipid A with laurate [cytosol] + H2O [cytosol] -> ADP [cytosol] + Core oligosaccharide lipid A with laurate [periplasm] + H+ [cytosol] + Phosphate [cytosol]
   Genes: Y7U_RS04745

15. lipid II flippase
   Undecaprenyl-diphospho-N-acetylmuramoyl-(N-acetylglucosamine)-L-ala-D-glu-meso-2,6-diaminopimeloyl-D-ala-D-ala [cytosol] -> Undecaprenyl-diphospho-N-acetylmuramoyl-(N-acetylglucosamine)-L-ala-D-glu-meso-2,6-diaminopimeloyl-D-ala-D-ala [periplasm]
   Genes: Y7U_RS05585

16. Lipid A transport via vector periplasm to extracellular
   KDO 2 lipid A [periplasm] -> Periplasmic lipid A binding protein [periplasm] + KDO(2)-lipid (A) [extracellular space]
   Genes: Y7U_RS00280 and Y7U_RS03340

17. phosphoethanolamine Lipid A transport via vector periplasm to extracellular
   Phosphoethanolamine KDO 2 lipid A [periplasm] -> Periplasmic lipid A binding protein [periplasm] + Phosphoethanolamine KDO(2)-lipid (A) [extracellular space]
   Genes: Y7U_RS00280 and Y7U_RS03340

18. core oligosaccharide lipid A transport via vector  periplasm to extracellular
   Core oligosaccharide lipid A with abundances [periplasm] -> Periplasmic lipid A binding protein [periplasm] + Core oligosaccharide lipid A [extracellular space]
   Genes: Y7U_RS00280 and Y7U_RS03340

19. O6 antigen  x4  core oligosaccharide lipid A transport  periplasm to extracellular
   O6 antigen x4 core oligosaccharide lipid A [periplasm] -> Periplasmic lipid A binding protein [periplasm] + O6 antigen x4 core oligosaccharide lipid A [extracellular space]
   Genes: Y7U_RS00280 and Y7U_RS03340

20. enterobacterial common antigen  x4  core oligosaccharide lipid A transport  periplasm to extracellular
   enterobacterial common antigen x4 core oligosaccharide lipid A [periplasm] -> Periplasmic lipid A binding protein [periplasm] + (enterobacterial common antigen)x4 core oligosaccharide lipid A [extracellular space]
   Genes: Y7U_RS00280 and Y7U_RS03340

21. arabinose modified core oligosaccharide lipid A transport via vector  periplasm to extracellular
   4 Amino 4 deoxy L arabinose modified core oligosaccharide lipid A [periplasm] -> Periplasmic lipid A binding protein [periplasm] + 4-Amino-4-deoxy-L-arabinose modified core oligosaccharide lipid A [extracellular space]
   Genes: Y7U_RS00280 and Y7U_RS03340

22. cold Lipid A transport via vector periplasm to extracellular
   Cold adapted KDO 2 lipid A [periplasm] -> Periplasmic lipid A binding protein [periplasm] + Cold adapted KDO(2)-lipid (A) [extracellular space]
   Genes: Y7U_RS00280 and Y7U_RS03340